Candidate Homo sapiens genes, from OCR of the figure and alias matching: CPT2, ACADL, ACADVL, ACADM, CPT1A, CEBPB, CD36

Caption: Summary of the pathway by which xeno-miR168b from alfalfa influences lipid metabolism in BMECs.
Paper: Alfalfa Xeno-miR168b Target CPT1A to Regulate Milk Fat Synthesis in Bovine Mammary Epithelial Cells. Jingying Jia, et al. Metabolites. 2023 Jan;13(1):76. PMC9866016, F10
Pathway figure: Alfalfa Xeno-miR168b Target CPT1A to Regulate Milk Fat Synthesis in Bovine Mammary Epithelial Cells
